MNXR143920: reaction in the MetaNetX namespace

Reaction: UDP (MNXM1102128) + baicalein 7-O-beta-D-glucoside (MNXM148960) = UDP-alpha-D-glucose (MNXM1364019) + baicalein (MNXM2501)
Mass and charge balanced.
Compounds:
- UDP (MNXM1102128; chebi:58223), C9H11N2O12P2, charge -3, SMILES O=C1C=CN([C@@H]2O[C@H](COP(=O)([O-])OP(=O)([O-])[O-])[C@@H](O)[C@H]2O)C(=O)N1
- baicalein 7-O-beta-D-glucoside (MNXM148960; metacycM:CPD-15176), C21H20O10, charge 0, SMILES O=C1C=C(C2=CC=CC=C2)OC2=CC(O[C@@H]3O[C@H](CO)[C@@H](O)[C@H](O)[C@H]3O)=C(O)C(O)=C12
- UDP-alpha-D-glucose (MNXM1364019; chebi:58885), C15H22N2O17P2, charge -2, SMILES O=C1C=CN([C@@H]2O[C@H](COP(=O)([O-])OP(=O)([O-])O[C@H]3O[C@H](CO)[C@@H](O)[C@H](O)[C@H]3O)[C@@H](O)[C@H]2O)C(=O)N1
- baicalein (MNXM2501; chebi:78324), C15H9O5, charge -1, SMILES O=C1C=C(C2=CC=CC=C2)OC2=C1C(O)=C(O)C([O-])=C2
EC numbers: 2.4.1

The same reaction in each source database:
- MetaCyc RXN-14238: UDP-alpha-D-glucose + baicalein => baicalein 7-O-beta-D-glucoside + UDP + H+
- ModelSEED rxn43426: UDP-glucose + H+ + Baicalein = UDP + baicalein 7-O-beta-D-glucoside
